(S)-2-isocyanoisovaleric acid biosynthetic gene cluster (FunBGCs FBGC00541)

Organism: Aspergillus fumigatus Af293
Core enzymes: ICS

Genes, in cluster order
- crmA (AFUA_3G13690; XP_754255.1; 1545 aa, +): isocyanide synthase-NRPS-like enzyme CrmA

References: PMID 35973982, doi:10.1038/s41467-022-32394-x